Lactose Degradation (MetaCyc pathway class)

ModelSEED biochemistry holds 12 reactions in this class.

Broader classes: Sugar Degradation; Carbohydrate Degradation; Degradation/Utilization/Assimilation

Pathways whose reactions all fall in this class (3):
- lactose and galactose degradation I (5 reactions)
- lactose degradation II (5 reactions)
- lactose degradation III (2 reactions)